Reaction: H+ + NADPH + O2 + 3,4-Dihydroxybenzoate <-> H2O + NADP+ + CO2 + Benzene-1,2,4-triol (SABIO-RK)